Source: MetaCyc pathway diagram

Processes:
1. DMSP => acrylate + dimethyl sulfide + H+
   catalysed by: DddQ; dimethylsulfoniopropionate lyase (needs or is activated by glutathione); DddY [outer membrane-bounded periplasmic space] (inhibited by L-homocysteine [outer membrane-bounded periplasmic space], 3-(methylsulfanyl)propanoate [outer membrane-bounded periplasmic space]); DddL; DddP

Pathway name: dimethylsulfoniopropanoate degradation I (cleavage)

Identifier: PWY-6046
